# probable acetyl-coa synthetase (PA3568); also called ymmS

Organism: Pseudomonas aeruginosa PAO1
Location: Cytoplasmic
General function: metabolic process
Specific function: catalytic activity

## Reactions
acetate + ATP + coenzyme A => acetyl-CoA + AMP + diphosphate

## Gene Ontology
Function: catalytic activity
Process: metabolic process